# chondroitin-sulfate-ABC endolyase/exolyase
KEGG ortholog K08961
EC: 4.2.2.20, 4.2.2.21

Functional classification
  KEGG Orthology (KO) > Not Included in Pathway or Brite > Unclassified: metabolism > Enzymes with EC numbers
  Enzymes > 4. Lyases > 4.2  Carbon-oxygen lyases > 4.2.2  Acting on polysaccharides > 4.2.2.20  chondroitin-sulfate-ABC endolyase
  Enzymes > 4. Lyases > 4.2  Carbon-oxygen lyases > 4.2.2  Acting on polysaccharides > 4.2.2.21  chondroitin-sulfate-ABC exolyase

Cross-references
  GO: 0034000 0034001

References
  Hamai A et al. Two distinct chondroitin sulfate ABC lyases. An endoeliminase yielding tetrasaccharides and an exoeliminase preferentially acting on oligosaccharides. J Biol Chem 272:9123-30 (1997) PMID:9083041
  Shaya D et al. Characterization of chondroitin sulfate lyase ABC from Bacteroides thetaiotaomicron WAL2926. Biochemistry 47:6650-61 (2008) PMID:18512954 [EC:4.2.2.21]
